1,2-bis(2-aminophenoxy)ethane-N,N,N',N'-tetraacetic acid
Rattus norvegicus, Comparative Toxicogenomics Database, MeSH C025603

Interactions in context:
- 1,2-bis(2-aminophenoxy)ethane-N,N,N',N'-tetraacetic acid inhibits the reaction [Rotenone results in decreased phosphorylation of AKT1 protein] (PMID 25433145)
- 1,2-bis(2-aminophenoxy)ethane-N,N,N',N'-tetraacetic acid affects the reaction [Methacholine Chloride affects the reaction [CACNA1E protein results in increased transport of Barium]] (PMID 12663092)
- 1,2-bis(2-aminophenoxy)ethane-N,N,N',N'-tetraacetic acid inhibits the reaction [Ionomycin results in increased expression of FOS mRNA] (PMID 9650640)
- 1,2-bis(2-aminophenoxy)ethane-N,N,N',N'-tetraacetic acid inhibits the reaction [PDGFB protein results in increased expression of FOS mRNA] (PMID 9650640)
- 1,2-bis(2-aminophenoxy)ethane-N,N,N',N'-tetraacetic acid inhibits the reaction [Tetradecanoylphorbol Acetate results in increased expression of FOS mRNA] (PMID 9650640)
- 1,2-bis(2-aminophenoxy)ethane-N,N,N',N'-tetraacetic acid inhibits the reaction [Rotenone results in decreased phosphorylation of GSK3B protein] (PMID 25433145)
- 1,2-bis(2-aminophenoxy)ethane-N,N,N',N'-tetraacetic acid inhibits the reaction [Rotenone results in decreased expression of NEFL mRNA] (PMID 31969611)
- 1,2-bis(2-aminophenoxy)ethane-N,N,N',N'-tetraacetic acid inhibits the reaction [diphenylditelluride results in decreased expression of PRKACA protein] (PMID 21863293)
- 1,2-bis(2-aminophenoxy)ethane-N,N,N',N'-tetraacetic acid inhibits the reaction [Ursodeoxycholic Acid analog results in increased activity of SCT] (PMID 22194894)
- 1,2-bis(2-aminophenoxy)ethane-N,N,N',N'-tetraacetic acid inhibits the reaction [Rotenone results in increased expression of and results in increased phosphorylation of SNCA protein] (PMID 25433145)

Effects on cell and tissue processes:
- 1,2-bis(2-aminophenoxy)ethane-N,N,N',N'-tetraacetic acid inhibits the reaction [dibutyldichlorotin results in increased apoptotic process], in Thymus Gland, Cells (PMID 11097871)
- 1,2-bis(2-aminophenoxy)ethane-N,N,N',N'-tetraacetic acid results in decreased calcium-mediated signaling, in Thymus Gland, Cells (PMID 11097871)
- 1,2-bis(2-aminophenoxy)ethane-N,N,N',N'-tetraacetic acid inhibits the reaction [fenvalerate results in increased cellular calcium ion homeostasis], in Hepatocytes, Cell Line, Transformed, Intracellular Space (PMID 30307764)
- 1,2-bis(2-aminophenoxy)ethane-N,N,N',N'-tetraacetic acid inhibits the reaction [adenophostin A analog results in increased chemical synaptic transmission], in CA1 Region, Hippocampal, Neurons (PMID 15857686)
- 1,2-bis(2-aminophenoxy)ethane-N,N,N',N'-tetraacetic acid inhibits the reaction [dibutyldichlorotin results in increased response to oxidative stress], in Thymus Gland, Mitochondria (PMID 11097871)
